Mianserin
Homo sapiens, Comparative Toxicogenomics Database, MeSH D008803

Mianserin results in decreased expression of mRNA:
- FGF4, GSC, ID2, PRKCA (PMID 24154490)

Mianserin results in increased expression of protein:
- HTR2C (PMID 18083778)

Mianserin binds to protein:
- HTR7 (PMID 20827463)

Mianserin results in decreased localization of protein:
- SOX17 (PMID 24154490)

Interactions in context:
- 6-chloro-5-methyl-1-((2-(2-methylpyrid-3-yloxy)pyrid-5-yl)carbamoyl)indoline inhibits the reaction [Mianserin results in increased expression of HTR2C protein] (PMID 18083778)
- Mianserin binds to and affects the activity of HTR2C protein (PMID 18083778)
- [Mianserin binds to and results in decreased activity of HTR7 protein] inhibits the reaction [5-carboxamidotryptamine results in increased abundance of Cyclic AMP] (PMID 14578406)
- Mianserin inhibits the reaction [Risperidone binds to and results in decreased activity of HTR7 protein] (PMID 20827463)
- Mianserin inhibits the reaction [SLC22A2 protein results in increased uptake of Tetraethylammonium] (PMID 23770354)
- Mianserin inhibits the reaction [SLC22A6 protein results in increased uptake of p-Aminohippuric Acid] (PMID 21561794)

Effects on cell and tissue processes:
- Mianserin results in increased negative regulation of cell population proliferation, in HEK293 Cells (PMID 29555536)
- Mianserin results in decreased positive regulation of protein import into nucleus, in Pluripotent Stem Cells, Cells, Cultured (PMID 24154490)
